2-Pentanone (cpd01339) in ModelSEED biochemistry

formula C5H10O, charge 0, mass 86.0; SMILES CCCC(C)=O; InChIKey XNLICIUVMPYHGG-UHFFFAOYSA-N

Synonyms: Methyl propyl ketone; Pentan-2-one; pentan-2-one

KEGG C01949; MetaCyc PENTAN-2-ONE; ChEBI 16472

Formed in:
- H2O + Nonane-4,6-dione => H+ + Butyrate + 2-Pentanone (rxn02683, EC 3.7.1.7)
- NADPH + H+ + (E)-3-penten-2-one => NADP + 2-Pentanone (rxn53014)